Relations of Homo sapiens GAD2 in Comparative Toxicogenomics Database, through Pathway Commons
This database curates links between chemicals and genes. Its gene-to-gene pairs are inferred by rule, often only because both genes are linked to the same chemical, so the cited papers may not show a direct effect.

GAD2 has its expression controlled by NOG [PMID 27188386].
GAD2 has its state changed by CYP2B6 [PMID 20709133, 22281205, 35151785]; CYP3A4 [PMID 20709133, 35151785]; PDXK [PMID 15686475, 15690345, 15836621, 18346762, 35151785].
GAD2 is affected by 2-palmitoylglycerol [PMID 37199045]; 3-mercaptopropanoic acid; 4,4'-sulfonyldiphenol [PMID 33476716]; Arsenic [PMID 25304211]; Glyphosate; L-glutamic acid; Mipafox; N-ethylmaleimide [PMID 15836621]; Soman; VX nerve agent; arsenite(3-) [PMID 23974009]; benzo[a]pyrene [PMID 27901495]; bisphenol F [PMID 31601247]; chlorpyrifos; diazinon; diisopropyl fluorophosphate; dorsomorphin [PMID 27188386]; entinostat [PMID 27188386]; ethylparaben [PMID 37690743]; hexadecanoic acid [PMID 37199045]; malathion; panobinostat [PMID 27188386]; paraoxon; phenylmercury acetate [PMID 26272509, 27188386]; pyridoxal 5'-phosphate [PMID 14681455, 20636380].
GAD2 is affected by sarin; valproic acid [PMID 19359144, 23179753, 24896083, 26272509, 27188386, 28001369].